An enzyme

Reaction
* 1,2-dihydroxy-5-(methylsulfanyl)pent-1-en-3-one + O2 = 3-(methylsulfanyl)propanoate + formate + CO

Reactions in KEGG
* 1,2-Dihydroxy-5-(methylthio)pent-1-en-3-one + Oxygen <=> 3-(Methylthio)propanoate + Formate + CO (R07363)

Substrates
* 1,2-dihydroxy-5-(methylsulfanyl)pent-1-en-3-one; O2

Products
* 3-(methylsulfanyl)propanoate; formate; CO

Pathways
* Cysteine and methionine metabolism (map00270)
* Metabolic pathways (map01100)

The enzyme described above: acireductone dioxygenase (Ni2+-requiring)
EC 1.13.11.53
Class: Oxidoreductases > Acting on single donors with incorporation of molecular oxygen (oxygenases) > With incorporation of two atoms of oxygen
Systematic name: 1,2-dihydroxy-5-(methylsulfanyl)pent-1-en-3-one:oxygen oxidoreductase (formate- and CO-forming)
Also called: ARD; 2-hydroxy-3-keto-5-thiomethylpent-1-ene dioxygenase (ambiguous); acireductone dioxygenase (ambiguous); E-2; 1,2-dihydroxy-5-(methylthio)pent-1-en-3-one:oxygen oxidoreductase (formate- and CO-forming)

Comment
* Requires Ni2+. If iron(II) is bound instead of Ni2+, the reaction catalysed by EC 1.13.11.54, acireductone dioxygenase [iron(II)-requiring], occurs instead [1]. The enzyme from the bacterium Klebsiella oxytoca (formerly Klebsiella pneumoniae) ATCC strain 8724 is involved in the methionine salvage pathway.

Orthologs
* 1,2-dihydroxy-3-keto-5-methylthiopentene dioxygenase (mtnD, mtnZ, K08967): human ADI1; budding yeast ADI1; Arabidopsis ARD3, ATARD2, ARD1, ARD4

History
* EC 1.13.11.53 created 2006

References
* Wray JW and Abeles RH. A bacterial enzyme that catalyzes formation of carbon monoxide. J Biol Chem 268:21466-9 (1993) PMID:8407993
* Wray JW and Abeles RH. The methionine salvage pathway in Klebsiella pneumoniae and rat liver. Identification and characterization of two novel dioxygenases. J Biol Chem 270:3147-53 (1995) PMID:7852397
* Furfine ES and Abeles RH. Intermediates in the conversion of 5'-S-methylthioadenosine to methionine in Klebsiella pneumoniae. J Biol Chem 263:9598-606 (1988) PMID:2838472
* Dai Y et al. One protein, two enzymes. J Biol Chem 274:1193-5 (1999) PMID:9880484
* Mo H et al. 1H, 13C and 15N NMR assignments for a carbon monoxide generating metalloenzyme from Klebsiella pneumoniae. J Biomol NMR 14:287-8 (1999) PMID:10481280
* Dai Y et al. Mechanistic studies of two dioxygenases in the methionine salvage pathway of Klebsiella pneumoniae. Biochemistry 40:6379-87 (2001) PMID:11371200
* Al-Mjeni F et al. XAS investigation of the structure and function of Ni in acireductone dioxygenase. Biochemistry 41:6761-9 (2002) PMID:12022880
* Pochapsky TC et al. Modeling and experiment yields the structure of acireductone dioxygenase from Klebsiella pneumoniae. Nat Struct Biol 9:966-72 (2002) PMID:12402029
